Plasmalogens and Photooxidative Stress Signaling in Myxobacteria, and How it Unmasked CarF/TMEM189 as the Δ1′-Desaturase PEDS1 for Human Plasmalogen Biosynthesis
Plasmalogens and Photooxidative Stress Signaling in Myxobacteria, and How it Unmasked CarF/TMEM189 as the Δ1′-Desaturase PEDS1 for Human Plasmalogen Biosynthesis. S. Padmanabhan, et al. Front Cell Dev Biol. 2022;10:884689. PMC9131029, F7

Plasmalogen signaling in the M. xanthus response to photooxidative stress. (A) Cleavage by 1O2 of the plasmalogen vinyl ether bond and its products. (B) Model for the plasmalogen-based signal transduction pathway leading to CarR inactivation in M. xanthus (arrows for activation; blunt ended for inactivation). As the PEDS1 desaturase, CarF converts (both in the dark and in the light) the plasmanyl precursor (AEPE) to plasmalogen (VEPE), which is absolutely required in the response to blue light. Generation of 1O2 upon photoexcitation of PPIX provokes cleavage of VEPE at the vinyl ether bond, generating a fatty aldehyde and lyso-PE. This may inactivate CarR directly by adduct formation with the reactive fatty aldehyde or by lipid remodeling and perturbation of the local membrane structure around CarR, leading to a conformational change and/or degradation of CarR. As a consequence, CarQ is liberated, associates with RNA polymerase (RNAP), and activates specific genes leading to carotenoid synthesis.
